Ortholog: ATP-binding cassette, subfamily B, bacterial NisT/SpaT
KEGG ortholog K20485
Symbol: nisT, spaT

## Pathways
- Two-component system (map02020)
- Quorum sensing (map02024)

## Functional classification
- KEGG Orthology (KO) > Brite Hierarchies > Protein families: signaling and cellular processes > Transporters
- Transporters > ABC transporters, eukaryotic type > ABCB (MDR/TAP) subfamily > ABCB-BAC subgroup

## Cross-references
- COG: COG1132
- TC: 3.A.1.111.2 3.A.1.111.3

## References
- Kuipers OP et al. Characterization of the nisin gene cluster nisABTCIPR of Lactococcus lactis. Requirement of expression of the nisA and nisI genes for development of immunity. Eur J Biochem 216:281-91 (1993) PMID:7689965
